RHEA:48476: a ganglioside GT1a (d18:1(4E)) + H2O = a ganglioside GD1a (d18:1(4E)) + N-acetylneuraminate

Left side:
- a ganglioside GT1a (d18:1(4E)) [α-Neu5Ac-(2→8)-α-Neu5Ac-(2→3)-β-Gal-(1→3)-β-GalNAc-(1→4)-[α-Neu5Ac-(2→3)]-β-Gal-(1→4)-β-Glc-(1↔1')-Cer(3−)]: CHEBI:78447; formula C78H127N5O47R, charge -3; SMILES *C(=O)N[C@@H](CO[C@@H]1O[C@H](CO)[C@@H](O[C@@H]2O[C@H](CO)[C@H](O[C@@H]3O[C@H](CO)[C@H](O)[C@H](O[C@@H]4O[C@H](CO)[C@H](O)[C@H](O[C@]5(C(=O)[O-])C[C@H](O)[C@@H](NC(C)=O)[C@H]([C@H](O)[C@@H](CO)O[C@]6(C(=O)[O-])C[C@H](O)[C@@H](NC(C)=O)[C@H]([C@H](O)[C@H](O)CO)O6)O5)[C@H]4O)[C@H]3NC(C)=O)[C@H](O[C@]3(C(=O)[O-])C[C@H](O)[C@@H](NC(C)=O)[C@H]([C@H](O)[C@H](O)CO)O3)[C@H]2O)[C@H](O)[C@H]1O)[C@H](O)/C=C/CCCCCCCCCCCCC
- H2O [water]: CHEBI:15377; formula H2O, charge 0; SMILES O
Right side:
- a ganglioside GD1a (d18:1(4E)) [α-N-acetylneuraminosyl-(2→3)-β-D-galactosyl-(1→3)-N-acetyl-β-D-galactosaminyl-(1→4)-[α-N-acetylneuraminosyl-(2→3)]-β-D-galactosyl-(1→4)-β-D-glucosyl-(1↔1')-N-acylsphingosine(2−)]: CHEBI:78445; formula C67H111N4O39R, charge -2; SMILES *C(=O)N[C@@H](CO[C@@H]1O[C@H](CO)[C@@H](O[C@@H]2O[C@H](CO)[C@H](O[C@@H]3O[C@H](CO)[C@H](O)[C@H](O[C@@H]4O[C@H](CO)[C@H](O)[C@H](O[C@]5(C(=O)[O-])C[C@H](O)[C@@H](NC(C)=O)[C@H]([C@H](O)[C@H](O)CO)O5)[C@H]4O)[C@H]3NC(C)=O)[C@H](O[C@]3(C(=O)[O-])C[C@H](O)[C@@H](NC(C)=O)[C@H]([C@H](O)[C@H](O)CO)O3)[C@H]2O)[C@H](O)[C@H]1O)[C@H](O)/C=C/CCCCCCCCCCCCC
- N-acetylneuraminate: CHEBI:35418; formula C11H18NO9, charge -1; SMILES CC(=O)N[C@H]1[C@H]([C@H](O)[C@H](O)CO)OC(O)(C(=O)[O-])C[C@@H]1O
Reaction SMILES (left to right): *C(=O)N[C@@H](CO[C@@H]1O[C@H](CO)[C@@H](O[C@@H]2O[C@H](CO)[C@H](O[C@@H]3O[C@H](CO)[C@H](O)[C@H](O[C@@H]4O[C@H](CO)[C@H](O)[C@H](O[C@]5(C(=O)[O-])C[C@H](O)[C@@H](NC(C)=O)[C@]([H])([C@H](O)[C@@H](CO)O[C@]6(C(=O)[O-])C[C@H](O)[C@@H](NC(C)=O)[C@]([H])([C@H](O)[C@H](O)CO)O6)O5)[C@H]4O)[C@H]3NC(C)=O)[C@H](O[C@]3(C(=O)[O-])C[C@H](O)[C@@H](NC(C)=O)[C@]([H])([C@H](O)[C@H](O)CO)O3)[C@H]2O)[C@H](O)[C@H]1O)[C@H](O)/C=C/CCCCCCCCCCCCC.[H]O[H]>>*C(=O)N[C@@H](CO[C@@H]1O[C@H](CO)[C@@H](O[C@@H]2O[C@H](CO)[C@H](O[C@@H]3O[C@H](CO)[C@H](O)[C@H](O[C@@H]4O[C@H](CO)[C@H](O)[C@H](O[C@]5(C(=O)[O-])C[C@H](O)[C@@H](NC(C)=O)[C@]([H])([C@H](O)[C@H](O)CO)O5)[C@H]4O)[C@H]3NC(C)=O)[C@H](O[C@]3(C(=O)[O-])C[C@H](O)[C@@H](NC(C)=O)[C@]([H])([C@H](O)[C@H](O)CO)O3)[C@H]2O)[C@H](O)[C@H]1O)[C@H](O)/C=C/CCCCCCCCCCCCC.[H][C@@]1([C@H](O)[C@H](O)CO)OC(O)(C(=O)[O-])C[C@H](O)[C@H]1NC(C)=O
Status: approved, chemically balanced.
Specific form of: a ganglioside GT1a + H2O = a ganglioside GD1a + N-acetylneuraminate (RHEA:48472)
